Capza2 (MGI:MGI:106222)
GO-CAM causal activity model. Organism: Mus musculus.

Other statements:
- Capza2 (located in cortical cytoskeleton (part of erythrocyte)) [PMID 18723693]
- Capza2 (located in membrane (part of erythrocyte)) [PMID 18723693]
- Capza2 (part of F-actin capping protein complex) [PMID 19806181]